Organism: Arabidopsis thaliana
Source: PlantGSEA

Genes (150):
- AT1G74730 (transmembrane protein, putative (DUF1118))
- emb1796 (Pentatricopeptide repeat (PPR) superfamily protein)
- PMDH2 (peroxisomal NAD-malate dehydrogenase 2)
- PRK (phosphoribulokinase)
- RID2 (S-adenosyl-L-methionine-dependent methyltransferases superfamily protein)
- GAPB (glyceraldehyde-3-phosphate dehydrogenase B subunit)
- PSB29 (photosystem II reaction center PSB29 protein)
- HPR (hydroxypyruvate reductase)
- PSBX (photosystem II subunit X)
- AT1G11860 (Glycine cleavage T-protein family)
- CaS (calcium sensing receptor)
- AT1G64510 (Translation elongation factor EF1B/ribosomal protein S6 family protein)
- APG1 (S-adenosyl-L-methionine-dependent methyltransferases superfamily protein)
- PSAH-1 (photosystem I subunit H-1)
- GR-RBP2 (glycine-rich RNA-binding protein 2)
- ACP4 (acyl carrier protein 4)
- NPQ4 (Chlorophyll A-B binding family protein)
- Lhca5 (photosystem I light harvesting complex protein 5)
- AT3G23700 (Nucleic acid-binding proteins superfamily)
- OHP (one helix protein)
- PSBQ-2 (photosystem II subunit Q-2)
- AT2G42220 (Rhodanese/Cell cycle control phosphatase superfamily protein)
- PSI-P (photosystem I P subunit)
- CRR3 (chlororespiratory reduction 3)
- CPN20 (chaperonin 20)
- PSAF (photosystem I subunit F)
- SNG1 (sinapoylglucose 1)
- FNR1 (ferredoxin-NADP[+]-oxidoreductase 1)
- PnsB5 (NAD(P)H dehydrogenase 18)
- LHCB5 (light harvesting complex of photosystem II 5)
- LQY1 (DnaJ/Hsp40 cysteine-rich domain superfamily protein)
- NdhL (inorganic carbon transport protein-like protein)
- PnsB1 (NDH-dependent cyclic electron flow 1)
- AT5G65220 (Ribosomal L29 family protein)
- ZKT (protein containing PDZ domain, a K-box domain, and a TPR region)
- AT4G01150 (CURVATURE THYLAKOID 1A-like protein)
- PUM24 (pumilio 24)
- SSR16 (small subunit ribosomal protein 16)
- AT1G32470 (Single hybrid motif superfamily protein)
- PSAO (photosystem I subunit O)
- SEP1 (K-box region and MADS-box transcription factor family protein)
- PSBO2 (photosystem II subunit O-2)
- AT4G39970 (Haloacid dehalogenase-like hydrolase (HAD) superfamily protein)
- RPE (D-ribulose-5-phosphate-3-epimerase)
- YAO (Transducin/WD40 repeat-like superfamily protein)
- PSBTN (photosystem II subunit T)
- PRMT3 (protein arginine methyltransferase 3)
- AT1G02870 (nucleolar-like protein)
- AT5G06360 (Ribosomal protein S8e family protein)
- TROL (thylakoid rhodanese-like protein)
- HCF136 (photosystem II stability/assembly factor, chloroplast (HCF136))
- LHCA4 (light-harvesting chlorophyll-protein complex I subunit A4)
- AT4G02930 (GTP binding Elongation factor Tu family protein)
- PnsL2 (PsbQ-like 2)
- PGR5-LIKE A (PGR5-LIKE A)
- LrgB (uncharacterized protein)
- PSBW (photosystem II reaction center W)
- AT4G02230 (Ribosomal protein L19e family protein)
- CRB (chloroplast RNA binding protein)
- PSBO1 (PS II oxygen-evolving complex 1)
- AT2G45710 (Zinc-binding ribosomal protein family protein)
- AT4G27700 (Rhodanese/Cell cycle control phosphatase superfamily protein)
- APE2 (Glucose-6-phosphate/phosphate translocator-like protein)
- TCP-1 (T-complex protein 1 alpha subunit)
- AT1G74470 (Pyridine nucleotide-disulfide oxidoreductase family protein)
- PSAN (photosystem I reaction center subunit PSI-N, chloroplast, putative / PSI-N, putative (PSAN))
- AT5G42070 (uncharacterized protein)
- CA2 (carbonic anhydrase 2)
- Lhca6 (PSI type II chlorophyll a/b-binding protein (Lhca2*1))
- AT3G13120 (Ribosomal protein S10p/S20e family protein)
- PDE334 (ATPase, F0 complex, subunit B/B', bacterial/chloroplast)
- PSAH2 (photosystem I subunit H2)
- CSP41A (chloroplast stem-loop binding protein of 41 kDa)
- PTAC16 (plastid transcriptionally active 16)
- EMB3137 (Ribosomal protein S13/S18 family)
- ATPC1 (ATPase, F1 complex, gamma subunit protein)
- FBA2 (fructose-bisphosphate aldolase 2)
- CYP38 (cyclophilin 38)
- LHCA1 (chlorophyll a-b binding protein 6)
- ATPD (F-type H+-transporting ATPase subunit delta)
- AT3G48420 (Haloacid dehalogenase-like hydrolase (HAD) superfamily protein)
- FAD6 (fatty acid desaturase 6)
- AT5G08050 (wiskott-aldrich syndrome family protein, putative (DUF1118))
- AT2G44920 (Tetratricopeptide repeat (TPR)-like superfamily protein)
- LHCB6 (light harvesting complex photosystem II subunit 6)
- PSAK (photosystem I subunit K)
- PSRP5 (plastid-specific 50S ribosomal protein 5)
- AT3G08920 (Rhodanese/Cell cycle control phosphatase superfamily protein)
- GAPA-2 (glyceraldehyde 3-phosphate dehydrogenase A subunit 2)
- PETE1 (plastocyanin 1)
- PSAD-1 (photosystem I subunit D-1)
- TLP18.3 (thylakoid lumen 18.3 kDa protein)
- RPL4 (ribosomal protein L4)
- PSBR (photosystem II subunit R)
- RCA (rubisco activase)
- TRXF1 (thioredoxin F-type 1)
- PSBY (photosystem II BY)
- AT5G08650 (Small GTP-binding protein)
- AT1G06720 (P-loop containing nucleoside triphosphate hydrolases superfamily protein)
- HCF244 (NAD(P)-binding Rossmann-fold superfamily protein)
- AT3G10060 (FKBP-like peptidyl-prolyl cis-trans isomerase family protein)
- GAPA (glyceraldehyde 3-phosphate dehydrogenase A subunit)
- HCEF1 (high cyclic electron flow 1)
- AT2G43560 (FKBP-like peptidyl-prolyl cis-trans isomerase family protein)
- PSB27 (photosystem II family protein)
- PSBP-1 (photosystem II subunit P-1)
- PRIN2 (Serine/Threonine-kinase)
- FBA1 (fructose-bisphosphate aldolase 1)
- AT3G51510 (uncharacterized protein)
- RABE1b (RAB GTPase homolog E1B)
- AT1G76450 (Photosystem II reaction center PsbP family protein)
- AT1G18850 (uncharacterized protein)
- CA1 (carbonic anhydrase 1)
- PSAG (photosystem I subunit G)
- PSBQA (photosystem II subunit QA)
- CRD1 (dicarboxylate diiron protein, putative (Crd1))
- AT3G11964 (RIBOSOMAL RNA PROCESSING 5)
- PETC (photosynthetic electron transfer C)
- AT1G64680 (beta-carotene isomerase D27)
- TL29 (ascorbate peroxidase 4)
- CHLM (magnesium-protoporphyrin IX methyltransferase)
- AT3G54210 (Ribosomal protein L17 family protein)
- LHCB4.1 (light harvesting complex photosystem II)
- PGK1 (phosphoglycerate kinase 1)
- CHLI1 (P-loop containing nucleoside triphosphate hydrolases superfamily protein)
- FKBP13 (FK506-binding protein 13)
- AT2G43030 (Ribosomal protein L3 family protein)
- LHCB3 (light-harvesting chlorophyll B-binding protein 3)
- EMB3136 (Ribosomal protein L10 family protein)
- FED A (2Fe-2S ferredoxin-like superfamily protein)
- AT5G38520 (alpha/beta-Hydrolases superfamily protein)
- RBP31 (31-kDa RNA binding protein)
- TAPX (thylakoidal ascorbate peroxidase)
- PSAL (photosystem I subunit l)
- ROC4 (rotamase CYP 4)
- APL1 (ADP glucose pyrophosphorylase large subunit 1)
- GDC1 (Ankyrin repeat family protein)
- PRPL28 (Ribosomal L28 family)
- PSAD-2 (photosystem I subunit D-2)
- AT2G26500 (cytochrome b6f complex subunit (petM))
- NRPA2 (nuclear RNA polymerase A2)
- PPL1 (PsbP-like protein 1)
- PPAN (PETER PAN-like protein)
- PSAE-1 (Photosystem I reaction centre subunit IV / PsaE protein)
- PHB3 (prohibitin 3)
- CCB1 (cofactor assembly of complex C)
- DRT112 (Cupredoxin superfamily protein)
- AT1G52220 (CURVATURE THYLAKOID protein)
- AT1G20810 (FKBP-like peptidyl-prolyl cis-trans isomerase family protein)
- LHCA3 (PSI type III chlorophyll a/b-binding protein)

Gene list: ATIAS_0.3NETWORK_CLUSTER_2
Enriched GO terms: chloroplast; photosynthesis; structural constituent of ribosome  from  Atias et al. BMC Syst Biol. 2009; 3: 86
Collection: other
